PPP1R3A: pathway-derived functional interactions
Reactome functional interaction network. Organism: Homo sapiens.

- PPP1R3A is acted on by [activation] INS, INSR.
- PPP1R3A is functionally linked, without direction, to [same complex, shared input] PPP1CC.
- PPP1R3A is functionally linked, without direction, to [shared input] GSK3B.